DCTN2: pathway-derived functional interactions
Reactome functional interaction network. Organism: Homo sapiens.

- DCTN2 acts on [activation, same complex] HSP90AA1.
- DCTN2 acts on [activation] AR, FKBP4, HSP90AB1, NR3C1, NR3C2, PGR, PTGES3.
- DCTN2 acts on [catalysis] RAB8A.
- DCTN2 is acted on by [activation] RAB18, RAB3GAP1, RAB3GAP2, SEPTIN2.
- DCTN2 is acted on by [catalysis, same complex, shared input] PLK1.
- DCTN2 is functionally linked, without direction, to [same complex, shared input] ACTR10, ACTR1A, AHI1, AJUBA, ANK1, ANK2, ANK3, ARCN1, B9D1, B9D2, BET1, BICD1, BORA, C2CD3, CAPZA1, CAPZA2, CAPZA3, CAPZB, CC2D2A, CD55, CD59, CENPE, CEP164, CEP83, CEP89, CLIP1, COPA, COPB1, COPB2, COPE, COPG1, COPG2, COPZ1, COPZ2, DCTN1, DCTN3, DCTN4, DCTN5, DCTN6, DNAH1, DNAH5, DNAH8, DYNC1H1, DYNC1I1, DYNC1I2, DYNC1LI1, DYNC1LI2, DYNLL1, DYNLL2, FBF1, FOLR1, GALNT1, GALNT2, HEL-36, HMMR, INS, KDELR1, KIF11, KIF15, KIF18A, KIF22, KIF23, KIF26A, KIF2A, KIF2B, KIF2C, KIF3A, KIF3B, KIF3C, KIF4A, KIF4B, KIF5A, KIFAP3, KLC1, KLC2, MARK4, MKS1, MZT1, MZT2A, MZT2B, NEDD1, NME7, NPHP1, NPHP4, NUMA1, PAFAH1B1, RAB11A, RAB1B, RAB3IP, RAB6A, RACGAP1, RPGRIP1L, SCLT1, SPTA1, SPTAN1, SPTB, SPTBN1, SPTBN2, SPTBN4, SPTBN5, TCTN1, TCTN2, TCTN3, TMED10, TMED2, TMED3, TMED7, TMED9, TMEM216, TMEM67, TPX2, TTBK2, TUBG1, TUBG2, TUBGCP2, TUBGCP3, TUBGCP4, TUBGCP5, TUBGCP6, USO1, YKT6.
- DCTN2 is functionally linked, without direction, to [same complex] AKAP9, ALMS1, AURKA, CCP110, CDK1, CDK5RAP2, CEP131, CEP135, CEP152, CEP162, CEP192, CEP250, CEP290, CEP41, CEP43, CEP57, CEP63, CEP70, CEP72, CEP76, CEP78, CEP97, CETN2, CKAP5, CLASP1, CNTRL, CPAP, CSNK1D, CSNK1E, HAUS1, HAUS2, HAUS3, HAUS4, HAUS5, HAUS6, HAUS7, HAUS8, IQCB1, KIF24, MAPRE1, NDE1, NEK2, NINL, ODF2, OFD1, PCM1, PCNT, PLK4, PPP2R1A, PRKACA, PRKAR2B, SDCCAG8, SFI1, SSNA1, TUBA1A, TUBA4A, TUBB, TUBB4A, TUBB4B, YWHAE, YWHAG.
- DCTN2 is functionally linked, without direction, to [shared input] ACTR1B, COG1, COG2, COG3, COG4, COG5, COG6, COG7, COG8, GOLGA2, GOLGB1, GORASP1, HLA-DPA1, HLA-DPB1, HLA-DQA1, HLA-DQA2, HLA-DQB1, HLA-DQB2, HLA-DRA, HLA-DRB1, HLA-DRB3, HLA-DRB4, HLA-DRB5, OSBPL1A, RAB7A, RILP, TMEM115.